clothiapine
Homo sapiens, Comparative Toxicogenomics Database, MeSH C084602

Clothiapine results in decreased activity of protein:
- KCNH2 (PMID 28551711)
